Organism: Salmonella heidelberg (strain SL476)

Sub-pathway: L-histidine from 5-phospho-alpha-D-ribose 1-diphosphate
Step 1 of 9: ATP phosphoribosyltransferase, gene hisG (SeHA_C2297), UniProt B4T9N3, EC 2.4.2.17
  1-(5-phospho-beta-D-ribosyl)-ATP + diphosphate = 5-phospho-alpha-D-ribose 1-diphosphate + ATP [RHEA:18473]
  Cofactors: Mg(2+)
  Regulation: Feedback inhibited by histidine.
  Location: Cytoplasm
  Evidence for the pathway: by sequence model
Step 4 of 9: 1-(5-phosphoribosyl)-5-[(5-phosphoribosylamino)methylideneamino] imidazole-4-carboxamide isomerase, gene hisA (SeHA_C2302), UniProt B4T9N8, EC 5.3.1.16
  1-(5-phospho-beta-D-ribosyl)-5-[(5-phospho-beta-D-ribosylamino)methylideneamino]imidazole-4-carboxamide = 5-[(5-phospho-1-deoxy-D-ribulos-1-ylimino)methylamino]-1-(5-phospho-beta-D-ribosyl)imidazole-4-carboxamide [RHEA:15469]
  Location: Cytoplasm
  Evidence for the pathway: by sequence model
Step 5 of 9: Imidazole glycerol phosphate synthase subunit HisF, gene hisF (SeHA_C2303), UniProt B4T9N9, EC 4.3.2.10
  5-[(5-phospho-1-deoxy-D-ribulos-1-ylimino)methylamino]-1-(5-phospho-beta-D-ribosyl)imidazole-4-carboxamide + L-glutamine = D-erythro-1-(imidazol-4-yl)glycerol 3-phosphate + 5-amino-1-(5-phospho-beta-D-ribosyl)imidazole-4-carboxamide + L-glutamate + H(+) [RHEA:24793]
  Location: Cytoplasm
  Function: IGPS catalyzes the conversion of PRFAR and glutamine to IGP, AICAR and glutamate. The HisF subunit catalyzes the cyclization activity that produces IGP and AICAR from PRFAR using the ammonia provided by the HisH subunit.
  Evidence for the pathway: by sequence model
Step 7 of 9: Histidinol-phosphate aminotransferase, gene hisC (SeHA_C2299), UniProt B4T9N5, EC 2.6.1.9
  L-histidinol phosphate + 2-oxoglutarate = 3-(imidazol-4-yl)-2-oxopropyl phosphate + L-glutamate [RHEA:23744]
  Cofactors: pyridoxal 5'-phosphate
  Evidence for the pathway: by sequence model

Pathway: L-histidine biosynthesis (amino-acid biosynthesis) in Salmonella heidelberg (strain SL476).
